Disease: Epstein syndrome
KEGG disease H00578
Category: Cardiovascular disease

Epstein syndrome is a rare autosomal dominant progressive nephropathy associated with macrothrombocytopenia. Sensorineural hearing loss can also occur. It is linked to mutations in MYH9, the nonmuscle myosin heavy chain. It has been suggested that renoprotective treatment by renin-angiotensin system blockade is effective in reducing proteinuria in patients with MYH9 nephropathy.

[Genes]
MYH9 (myosin heavy chain 9)

[Pathways]
Regulation of actin cytoskeleton (hsa04810)
Tight junction (hsa04530)

[Parent group]
MYH9-related disease
Macrothrombocytopenia

[Classification]
Human diseases in ICD-11 classification > 03 Diseases of the blood or blood-forming organs > Coagulation defects, purpura or other haemorrhagic or related conditions > 3B64  Thrombocytopenia

[Cross-references]
ICD-11: 3B64.01
MeSH: C535507
OMIM: 155100

[References]
Gubler MC. Inherited diseases of the glomerular basement membrane. Nat Clin Pract Nephrol 4:24-37 (2008) PMID:18094725 [gene, description]
Kashtan CE and Segal Y. Genetic disorders of glomerular basement membranes. Nephron Clin Pract 118:c9-c18 (2011) PMID:21071975 [gene, description]
Han KH et al. Renal manifestations of patients with MYH9-related disorders. Pediatr Nephrol 26:549-55 (2011) PMID:21210153 [gene, description]
Pecci A et al. Renin-angiotensin system blockade is effective in reducing proteinuria of patients with progressive nephropathy caused by MYH9 mutations (Fechtner-Epstein syndrome). Nephrol Dial Transplant 23:2690-2 (2008) PMID:18503011 [drug]
